Pathway: L-valine biosynthesis
Organism: Rickettsia felis (strain ATCC VR-1525 / URRWXCal2) (Rickettsia azadi)

Class: Amino-acid biosynthesis

Sub-pathway: L-valine from pyruvate
Step 4 of 4: Probable branched-chain-amino-acid aminotransferase, gene ilvE (RF_0659), UniProt Q4ULR3, EC 2.6.1.42
  L-leucine + 2-oxoglutarate = 4-methyl-2-oxopentanoate + L-glutamate [RHEA:18321]
  L-isoleucine + 2-oxoglutarate = (S)-3-methyl-2-oxopentanoate + L-glutamate [RHEA:24801]
  L-valine + 2-oxoglutarate = 3-methyl-2-oxobutanoate + L-glutamate [RHEA:24813]
  Cofactors: pyridoxal 5'-phosphate
  Function: Acts on leucine, isoleucine and valine.
